Siduron
KEGG compound C18435

[Properties]
  Formula: C14H20N2O
  Exact mass: 232.1576
  Mol weight: 232.3214

[Classification]
  Pesticides > Pesticides > Herbicides > Phenylurea herbicides

[Cross-references]
  CAS: 1982-49-6
  PubChem: 124489109
  ChEBI: 81744
